Causal activity model. Organism: Danio rerio.

1. activity of wfs1b [PMID 34650143]
   is causally upstream of or within regulation of fertilization [PMID 34650143]

2. activity of wfs1a [PMID 34650143]
   is causally upstream of or within regulation of fertilization [PMID 34650143]

3. activity of wfs1a [PMID 34650143]
   is causally upstream of or within neuron projection morphogenesis [PMID 34650143]

4. activity of wfs1b [PMID 34650143]
   is causally upstream of or within neuron projection morphogenesis [PMID 34650143]

5. activity of wfs1a [PMID 34650143]
   is causally upstream of or within retina layer formation [PMID 34650143]

6. activity of wfs1b [PMID 34650143]
   is causally upstream of or within retina layer formation [PMID 34650143]

7. activity of wfs1a [PMID 34650143]
   is causally upstream of or within endoplasmic reticulum unfolded protein response [PMID 34650143]

8. activity of wfs1b [PMID 34650143]
   is causally upstream of or within endoplasmic reticulum unfolded protein response [PMID 34650143]

9. activity of wfs1b [PMID 34650143]
   is causally upstream of or within motor behavior [PMID 34650143]

10. activity of wfs1b [PMID 34650143]
   is causally upstream of or within optokinetic behavior [PMID 34650143]
Other statements:
- molecular_function
- regulation of fertilization
- wfs1b

Gene products: wfs1a, wfs1b

Model: Retina layer formation enabled by wfs1a and wfs1b Drer